Pathway: protein lipoylation via endogenous pathway
Organism: Azotobacter vinelandii (strain DJ / ATCC BAA-1303)

Class: Protein modification

Sub-pathway: protein N(6)-(lipoyl)lysine from octanoyl-[acyl-carrier-protein]
Step 1 of 2: Octanoyltransferase, gene lipB (Avin_08450), UniProt C1DMR0, EC 2.3.1.181
  octanoyl-[ACP] + L-lysyl-[protein] = N(6)-octanoyl-L-lysyl-[protein] + holo-[ACP] + H(+) [RHEA:17665]
  Location: Cytoplasm
  Function: Catalyzes the transfer of endogenously produced octanoic acid from octanoyl-acyl-carrier-protein onto the lipoyl domains of lipoate-dependent enzymes. Lipoyl-ACP can also act as a substrate although octanoyl-ACP is likely to be the physiological substrate.
  Evidence for the pathway: by sequence model
Step 2 of 2: Lipoyl synthase, gene lipA (Avin_08460), UniProt C1DMR1, EC 2.8.1.8
  [[Fe-S] cluster scaffold protein carrying a second [4Fe-4S](2+) cluster] + N(6)-octanoyl-L-lysyl-[protein] + 2 oxidized [2Fe-2S]-[ferredoxin] + 2 S-adenosyl-L-methionine + 4 H(+) = [[Fe-S] cluster scaffold protein] + N(6)-[(R)-dihydrolipoyl]-L-lysyl-[protein] + 4 Fe(3+) + 2 hydrogen sulfide + 2 5'-deoxyadenosine + 2 L-methionine + 2 reduced [2Fe-2S]-[ferredoxin] [RHEA:16585]
  Cofactors: [4Fe-4S] cluster
  Location: Cytoplasm
  Function: Catalyzes the radical-mediated insertion of two sulfur atoms into the C-6 and C-8 positions of the octanoyl moiety bound to the lipoyl domains of lipoate-dependent enzymes, thereby converting the octanoylated domains into lipoylated derivatives.
  Evidence for the pathway: by sequence model
